Pathway figure: Sulfoglucuronosyl paragloboside promotes endothelial cell apoptosis in inflammation: Elucidation of a novel glycosphingolipid-signaling pathway
Paper: Sulfoglucuronosyl paragloboside promotes endothelial cell apoptosis in inflammation: Elucidation of a novel glycosphingolipid-signaling pathway. Somsankar Dasgupta, et al. J Neurochem. ;119(4):749-759. PMC3218081, F10
Text mining of the figure suggests these Homo sapiens genes: IL1B, TNF, EPHB2, MAPK1, MAPK3, CASP1, CASP2, CASP4, CASP5, CASP6, CASP8, CASP9, CASP10, CASP12, CASP14, CASP3, CASP7, CHST10, CHST14, B3GAT1, NFKB1

Caption: Inflammatory cytokines up-regulate SGPG expression by stimulating GlcATp, GlcATs, and HNK-1ST genes via NF-κB activation. SGPG over-expression stimulates lymphocyte (T cell) adhesion () and promotes endothelial cell death, and thereby increases the cell permeability. Silencing of SGPG expression (by HNK-1ST siRNA) inhibits NF-κB activity, stimulates ERK activation, and prevents endothelial cell death (details in Discussion).
